Reaction: cyclic-2,3-O-oxalyl-L-threonate = dehydroascorbate (bicyclic form)
Not balanced or not checked.
Compounds:
- cyclic-2,3-O-oxalyl-L-threonate (MNXM11222; metacycM:CPD-13914), C6H5O7, charge -1, SMILES O=C1OC(CO)C(C(=O)[O-])OC1=O
- dehydroascorbate (bicyclic form) (MNXM7266; metacycM:CPD-13907), C6H8O7, charge 0, SMILES O=C1O[C@@H]2[C@@H](O)CO[C@]2(O)C1(O)O

The same reaction in each source database:
- ModelSEED: dehydroascorbate (bicyclic form) = 3 H+ + 2,3-cyclic oxalyl theronolactone

Names: RXN-12869.c

Source identifiers: ModelSEED rxn23217
MetaNetX MNXR176515
